CDC7 (SGD:S000002175)
GO-CAM causal activity model. Organism: Saccharomyces cerevisiae S288C.

Annotated activities:
- CDC7 acts in mitotic DNA replication checkpoint signaling [genetic interaction: PMID 18372119]
- CDC7 acts in premeiotic DNA replication [mutant phenotype: PMID 16319063]
- CDC7 acts in positive regulation of meiotic DNA double-strand break formation involved in reciprocal meiotic recombination [mutant phenotype: PMID 18245450]
- CDC7 acts in double-strand break repair via break-induced replication [mutant phenotype: PMID 20516198]
- CDC7 acts in mitotic DNA replication preinitiation complex assembly [mutant phenotype: PMID 21729781]
- CDC7 acts in positive regulation of meiosis I [genetic interaction: PMID 18245451]
- CDC7 acts in protein-containing complex localization (happens during meiotic metaphase I; input monopolin complex) [mutant phenotype: PMID 19013276]
- CDC7 acts in DNA replication initiation [mutant phenotype: PMID 9472018]
- CDC7 acts in positive regulation of spindle attachment to meiosis I kinetochore [mutant phenotype: PMID 19013276]
- CDC7 acts in negative regulation of exit from mitosis [physical interaction: PMID 19478884]
- CDC7 has protein serine/threonine kinase activity; input MCM2 [direct assay, mutant phenotype: PMID 10508166, PMID 10805723, PMID 19692334, PMID 9407029]
- CDC7 has protein serine/threonine kinase activity; input ECO1 [direct assay: PMID 23314252]
- CDC7 has protein serine/threonine kinase activity; input MCM6 [direct assay, mutant phenotype: PMID 10508166, PMID 9407029]
- CDC7 has protein serine/threonine kinase activity; input DBF4 [direct assay, mutant phenotype: PMID 10508166]
- CDC7 has protein serine/threonine kinase activity; input MCM3 [direct assay, mutant phenotype: PMID 10508166, PMID 9407029]
- CDC7 has protein serine/threonine kinase activity; input MCM7 [direct assay, mutant phenotype: PMID 10508166]
- CDC7 has protein serine/threonine kinase activity; input REC107 [mutant phenotype: PMID 18245450]
- CDC7 has protein serine/threonine kinase activity; input CDC45 [mutant phenotype: PMID 10805723]
- CDC7 has protein serine/threonine kinase activity; input MCM4 [direct assay, mutant phenotype: PMID 10508166, PMID 9407029]
- CDC7 has protein serine/threonine kinase activity; input RLF2 [direct assay: PMID 25602519]
- CDC7 has protein serine/threonine kinase activity [mutant phenotype: PMID 2023904]
- CDC7 has protein serine/threonine kinase activity; input POL1 [direct assay: PMID 10508166]
Other statements:
- CDC7 (located in chromatin) [direct assay: PMID 10508166]
- CDC7 (located in chromosome, centromeric region) [direct assay: PMID 23746350]
- CDC7 (located in nucleus) [direct assay: PMID 2023904]
- CDC7 (part of Dbf4-dependent protein kinase complex) [direct assay: PMID 19692334]